Zmynd15 (MGI:MGI:3603821)
Organism: Mus musculus
Type: Gene Ontology causal activity model

Annotated activities:
- Zmynd15 has histone deacetylase binding [direct assay: PMID 20675388]
- Zmynd15 acts causally upstream of or within spermatid development (occurs in spermatid) [mutant phenotype: PMID 20675388]
- Zmynd15 acts causally upstream of or within negative regulation of DNA-templated transcription [direct assay: PMID 20675388]
Other statements:
- Zmynd15 (located in cytoplasm (part of spermatid)) [direct assay: PMID 20675388]
- Zmynd15 (located in nucleus (part of spermatid)) [direct assay: PMID 20675388]